PFKFB*
Signalling relations curated in SPIKE. Organism: Homo sapiens.
Generated from the families file

Family with members: PFKFB2, PFKFB4, PFKFB3, PFKFB1
Upstream: E2F1 activates (+) PFKFB* by transcription regulation. Generated from Curie catalysis cre971 and reaction () [Calzone 2008, PMID 18319725]
Upstream: E2F4 inhibits (-) PFKFB* by transcription regulation. Generated from Curie catalysis cre1148 and reaction (re1148) [Calzone 2008, PMID 18319725]